# CYP21A2
Organism: Homo sapiens
Protein name: Steroid 21-hydroxylase

Receptors in cell-cell communication lists:
NR3C2 (Mineralocorticoid receptor): listed by OmniPath ligrecextra